ELL/ICE2
Type: complex
Organism: Homo sapiens
Identifier: SIGNOR-C49
Members: ELL, ICE2

Curated causal relations that act on it:
- ELL (RNA polymerase II elongation factor ELL) is a component of ELL/ICE2 (complex).
  Evidence (PMID 22195968; Homo sapiens, leukemia cell): The ell-ice complex is called lec for its proposed role in transcriptional regulation of the littlesnrna genes.
- ICE2 (Little elongation complex subunit 2) is a component of ELL/ICE2 (complex).
  Evidence (PMID 22195968; Homo sapiens, leukemia cell): The ell-ice complex is called lec for its proposed role in transcriptional regulation of the littlesnrna genes.